starch degradation V

Organisms with evidence: Pyrococcus furiosus, Pyrococcus furiosus DSM 3638
Source: MetaCyc
The source copy stores no step order; order and directions below are inferred from shared metabolites.

Reactions in order:
1. starch + H2O => a maltodextrin + maltose + D-glucopyranose (EC 3.2.1.-; RXN-12190)
   enzyme: α-amylase [Pyrococcus furiosus], encoded by apu (Q3HUR3)
2. a maltodextrin + D-glucopyranose <=> a maltodextrin + maltose (EC 2.4.1.25; RXN-12193)
   enzyme: 4-α-glucanotransferase [Pyrococcus furiosus], encoded by PF0272
   follows step 3
3. a maltodextrin + phosphate => a maltodextrin + α-D-glucopyranose 1-phosphate (EC 2.4.1.1; RXN-12171)
   enzyme: maltodextrin phosphorylase [Pyrococcus furiosus], encoded by PF1535 (Q8U0Q0)
   follows step 1
4. α-D-glucopyranose 1-phosphate <=> D-glucopyranose 6-phosphate (EC 5.4.2.2; PHOSPHOGLUCMUT-RXN)
   enzyme: phosphoglucomutase [Saccharomyces cerevisiae], encoded by PGM2 (YMR105C); inhibited by Li+
   enzyme: phosphoglucomutase [Homo sapiens], encoded by PGM2 (MSTP006)
   enzyme: phosphoglucomutase [Arabidopsis thaliana], encoded by PGM (At5g51820)
   enzyme: phosphoglucomutase [Saccharomyces cerevisiae], encoded by PGM1 (YKL127W)
   enzyme: α-phosphoglucomutase [Bacillus subtilis], encoded by pgcA (BSU09310)
   enzyme: phosphoglucomutase [Pseudomonas aeruginosa], encoded by algC (PA5322); cofactors: Mg2+
   enzyme: α-phosphoglucomutase, gene not recorded (protein StpPGM)
   enzyme: phosphoglucomutase [Homo sapiens], encoded by PGM2 (MSTP006); activated by Mg2+ (allosteric)
   enzyme: phosphoglucomutase [Escherichia coli], encoded by pgm (b0688); cofactors: Mg2+; activated by α-glucose 1,6-bisphosphate, L-cysteine; inhibited by acetyl-CoA (noncompetitive), GTP (noncompetitive), Be2+, p-chloromercuribenzoate, α-glucose 1,6-bisphosphate (competitive), Mn2+, Fe2+, dTDP (noncompetitive), α-D-glucopyranose 1-phosphate (competitive), Cu+, coenzyme A (noncompetitive), Al3+; located in cytosol
   enzyme: phosphoglucomutase [Mycobacterium tuberculosis], encoded by pgmA (I6Y2G3); inhibited by β-D-fructose 2,6-bisphosphate (competitive); located in cytosol
   enzyme: phosphoglucomutase [Homo sapiens], encoded by PGM1 (P36871); cofactors: Mg2+; located in cytoplasm
   enzyme: phosphoglucomutase [Bifidobacterium longum], encoded by pgmA
   enzyme: phosphoglucomutase [Lactococcus lactis], encoded by pgmA
   enzyme: phosphoglucomutase [Solanum tuberosum], encoded by pgm II
   enzyme: phosphoglucomutase [Yersinia enterocolitica (type O:8)], encoded by pgm (A1JQP9)

Genes (11): apu, PF0272, PF1535, PGM2, PGM, PGM1, pgcA, algC, pgm, pgmA, pgm II

Identifier: PWY-6737
Pathway class: Starch Degradation
Expected taxonomic range: Archaea
Key reactions: 4-α-glucosyltransferase; maltodextrin phosphorylase; α-amylase
References: PMID 14502990, 21220783, 9730163, 5758537, 9293009, 8599539, 8594196, 11489857, 15599521, 15803655, 11702074, 17921308, 16513741, 9573146, 12179957

Summary:
General Background

Many organisms including bacteria, fungi, metazoa, and plants can degrade glucose polymers derived from starch or glycogen (see pathways starch degradation II, starch degradation I, glycogen degradation I and glycogen degradation II). Some hyperthermophilic archaea have also been shown to produce starch-degrading enzymes, and pathways for the utilization of starch and its derivatives, such as a cyclodextrin, a maltodextrin, and maltose have been proposed. These hyperthermophilic archaea can utilize starch and its degradation products as primary carbon sources during anaerobic growth. Thermostable starch-degrading enzymes produced by hyperthermophilic organisms are of industrial interest [PMID 16513741, 11489857, 17921308, 11702074].

Pyrococcus furiosus DSM 3638 was shown to degrade starch mainly via maltodextrins in a pathway involving an extracellular amylopullulanase, a transporter, an intracellular 4-α-glucanotransferase, and a maltodextrin phosphorylase, as described below in About This Pathway ( [PMID 16513741] and in [PMID 17921308]).

The sulfate-reducing archaeon Archaeoglobus fulgidus 7324 has been shown to degrade starch via a unique pathway involving cyclodextrin intermediates [PMID 17921308, 11702074] (see pathway starch degradation III).

In the hyperthermophilic archaeon Thermococcus sp. B1001 evidence suggested a starch degradation pathway via formation of cyclodextrins from starch extracellularly by a cyclomaltodextrin glucanotransferase, transport of cyclodextrins into the cell, and their degradation by a cyclodextrinase to the end products maltose and α-D-glucopyranose ( [PMID 11489857] and in [PMID 17921308]) (see pathway starch degradation IV).

Among bacteria Escherichia coli cannot utilize starch, but it can metabolize short, linear maltodextrins (see pathway glycogen degradation I). However the enterobacterium Klebsiella oxytoca M5al can utilize starch as a sole source of carbon and energy. Mutant analysis suggested that it metabolizes starch by two pathways. The first was a proposed maltose/maltodextrin pathway involving extracellular degradation of starch by pullulanase and the disproportionation activity of cyclodextrin glucanotransferase to form linear maltodextins. After transport into the cell they are degraded to β-D-glucopyranose and α-D-glucopyranose 1-phosphate by the products of malP, malQ and malZ. The second was a proposed cyclodextrin pathway involving extracellular conversion of starch to cyclodextrins (see a cyclodextrin) by cyclodextrin glucanotransferase, transport into the cell, linearization by cyclodextrinase (CymH) [PMID 8599539], and further catabolism as in the maltose/maltodextrin pathway [PMID 8594196, 9573146].

About This Pathway

The hyperthermophilic archaeon Pyrococcus furiosus DSM 3638 is an obligately anaerobic heterotroph that is able to utilize a variety of sugars as a primary carbon source. Its genome encodes many glycosyl hydrolases and transferases, the physiological function of which are unclear. Using global transcriptional profiling data and biochemical studies [PMID 16513741] have defined the pathway for starch metabolism in Pyrococcus furiosus DSM 3638. This pathway involves an amylopullulanase (PF1935*) acting extracellularly, and 4-α-glucanotransferase (PF0272), α-glucan/maltodextrin phosphorylase (maltodextrin phosphorylase) (PF1535) and phosphoglucomutase (PF0588) acting intracellularly. Although other candidates for starch degrading enzymes were annotated in the Pyrococcus furiosus DSM 3638 genome, they did not appear to be functionally involved in starch degradation ( [PMID 16513741] and in [PMID 17921308]).

In this pathway starch is degraded extracellularly by amylopullulanase which has both pullulanase and α-amylase activity. Products of its α-amylase activity include maltodextrins (see a maltodextrin), maltose and D-glucose [PMID 15599521, 9293009]. Two active transporters Mal-II and Mal-I transport maltodextrins and maltose respectively, into the cell [PMID 15803655]. A 4-α-glucanotransferase generates α-D-glucopyranose from maltose and maltodextrins. α-glucan/maltodextrin phosphorylase (maltodextrin phosphorylase) converts maltodextrins to α-D-glucopyranose 1-phosphate [PMID 16513741].

The α-D-glucopyranose and α-D-glucopyranose 1-phosphate produced in the pathway are proposed to enter the novel glycolytic pathway of this organism after conversion of the latter compound to α-D-glucose 6-phosphate by phosphoglucomutase (EC 5.4.2.2) [PMID 16513741]. In aqueous solution the epimers α-D-glucopyranose and β-D-glucopyranose spontaneously interconvert, forming an equilibrium mixture [Franks87]. Likewise, α-D-glucose 6-phosphate exists in equilibrium with its epimer β-D-glucose 6-phosphate. These reactions can also be enzyme-catalyzed. Whether the α, β, or both α and β epimers are used depends upon the anomeric specificity of the enzymes that utilize these compounds.
